N-methyl-N-benzylnitrosamine
Rattus norvegicus, Comparative Toxicogenomics Database, MeSH C468271

N-methyl-N-benzylnitrosamine results in decreased activity of protein:
- Cyp1a2, CYP2D6, Cyp2e1 (PMID 12222751)
